IPT1 (SGD:S000002479)
Organism: Saccharomyces cerevisiae S288C
Type: Gene Ontology causal activity model

Annotated activities:
- IPT1 acts in sphingolipid biosynthetic process [genetic interaction: PMID 15792805]
- IPT1 acts in mannosyl diphosphorylinositol ceramide metabolic process [direct assay: PMID 9368028]
- IPT1 has transferase activity, transferring phosphorus-containing groups [direct assay: PMID 9368028]